EC 7.1.1.8: quinol-cytochrome-c reductase (BRENDA) (part 7 of 11)

Localisation (continued):
- mitochondrion; further papers [Schaegger 1995, Schulte 1995, Bouzidi 1996, Brandt 1997, Matsuno-Yagi 1997, Orii 1997, Saribas 1998, Matsuno-Yagi 2001, Pember 2005, Gao 2003, Hunte 2002, Zhang 2002, Crofts 2004, Spitkovsky 2004, Gutierrez-Cirlos 2004, Schilling 2006, Cape 2005a, Kessl 2005, Cape 2005b, Forquer 2006, Huynh 2007, Gille 2007, Xu 2008, Braun 2009, Xia 2013]
- mitochondrion; further papers [Yin 2010, Yi 2017, Chang 2015, Ohsumi 2014, Jung 2014, Bazil 2017]
- mitochondrion (matrix space of mitochondria and intermembrane space); Neurospora crassa [Weiss 1987]
- mitochondrion (mitochondrial membrane, transmembranous subunit QPc-9.5 kDa, more mass on the matrix side of the membrane); Neurospora crassa, Bos taurus [Weiss 1986, Usui 1990]
- mitochondrion (subsarcolemmal); Rattus norvegicus [Sun 2003]
- mitochondrion (the level of respiratory complexes III is lower in mitochondria from cells grown at pH 6.0 than in mitochondria from cells grown at pH 3.7); Polytomella sp. Pringsheim 198.80 [Atteia 2003]
- spheroplast; Saccharomyces cerevisiae [Van Loon 1983a, Cavazzoni 1993]

Source tissue:
- cardiac myocyte (enzyme expression pattern during cell development); Mus musculus [Spitkovsky 2004]
- clear cell renal cell carcinoma cell; Homo sapiens [Liu 2016]
- culture condition:ethanol-grown cell (the level of respiratory complexes III is lower in mitochondria from cells grown at pH 6.0 than in mitochondria from cells grown at pH 3.7); Polytomella sp. Pringsheim 198.80 [Atteia 2003]
- ES-D3 cell (transgenic embryonic stem cell line with expression of the green fliuorescent protein under control of the alpha-myosin heavy chain promotor, enzyme expression pattern during cell development); Mus musculus [Spitkovsky 2004]
- H9c2 cell; Rattus norvegicus [Yi 2017, Long 2017]
- heart; Bos taurus, Rattus norvegicus, Columba sp., Homo sapiens, Gallus sp., Mus musculus [Hauska 1983, Wikström 1981, Hatefi 1979, Katan 1976, Rieske 1976, Marres 1977, Nelson 1977, Hatefi 1978, Nelson 1978, Siedow 1978, von Jagow 1978, Ragman 1979, Engel.W.D.; Schaegger 1980, Wakabayashi 1980, De Vries 1980, Yu 1982a, Anderson 1982, Diggens 1982, Wakabayashi 1982, Van Loon 1982, Engel 1983, Schaegger 1983, Froud 1984b, Borchart 1985, Gwak 1985]
- heart; further papers [Yu 1985, Borchart 1986, Moser 1986, Nalecz 1986, Schaegger 1986, Shimomura 1986, Valpuesta 1986, Degli Esposti 1987, Schaegger 1987, Gonzales-Halphen 1988, Degli Esposti 1989, Andrews 1990, Usui 1990, Cavazzoni 1993, Schaegger 1995, Bouzidi 1996, Brandt 1997, Matsuno-Yagi 1997, Orii 1997, Murakami 1998, Saribas 1998, Matsuno-Yagi 2001, Pember 2005, Gao 2003, Zhang 2002]
- heart; further papers [Spitkovsky 2004, Sun 2003, Schilling 2006, Xu 2008, Xia 2013, Yin 2010, Yi 2017]
- heart (Keilin-Hartree muscle preparation); Sus scrofa, Ovis aries [Yu 1980]
- heart (heart muscle); Bos taurus [Rieske 1976]
- heart (highly expressed in heart, the expression increases in hearts of 4-, 10-, and 28-week-old spontaneously hypertensive rats. UCCR7.2 expression is reduced in the absence of ovarian hormones, but is not directly regulated by estrogen in the heart. UCCR7.2 is a steroid hormone-responsive gene in the heart, with expression increased in cardiac hypertrophy and in response to hypertension); Rattus norvegicus [Huynh 2007]
- HeLa cell; Homo sapiens [Chang 2015]
- HUVEC cell; Homo sapiens [Jung 2014]
- kidney; Mus musculus [Xu 2008]
- leaf; Spinacia oleracea [Xia 2013]
- liver; Rattus norvegicus, Bos taurus, Homo sapiens, Mus musculus [Rieske 1976, Nelson 1977, Engel 1983, Nalecz 1986, Schaegger 1995, Gille 2007, Xu 2008]
- lung; Rattus norvegicus, Homo sapiens [Audi 2008, Gao 2016]
- lung adenocarcinoma cell; Homo sapiens [Gao 2016]
- muscle; Homo sapiens, Bos taurus [Bouzidi 1996, Orii 1997]
- muscle (skeletal muscle); Homo sapiens [Morgan-Hughes 1990, Brass 2001]
- serum; Homo sapiens [Gao 2016]
- skeletal muscle; Mus musculus [Xu 2008]

Post-translational modification:
- lipoprotein (post-translational modification covalently binds a lipid to the cysteine residue included in the lipobox segment); Rhodothermus marinus [Refojo 2017]
- phospholipoprotein; Bos taurus, Paracoccus denitrificans, Cereibacter sphaeroides [Gwak 1985, Yu 1985, Yang 1986, Andrews 1990]
- proteolytic modification (sequence contains an N-terminal signal sequence of 26 amino acids); Rhodothermus marinus [Refojo 2017]

Variants:
- a functional cyt bc1 complex with a truncated cyt c1: the coding region of the fbcC gene between triplet 39 and 202, specifying the complete highly acidic domain of the Paracoccus denitrificans cyt c1, is deleted in frame (removing nucleotides 2279 to 2766); Paracoccus denitrificans [Dadak 2008]
- construction of several mutants, some of which are resistant to center N site enzyme inhibitors, such as ilicicolin H or antimycin, genomic structure of mutants, effects of the cytochrome b mutations on respiratory growth and cross-resistance to other Qn site inhibitors, overview; Saccharomyces cerevisiae [Ding 2006]
- cytochrome b mutations that modify the ubiquinol-binding pocket of the cytochrome bc1 complex and confer anti-malarial drug resistance in Saccharomyces cerevisiae, modeling the variations in cytochrome b structure and atovaquone binding with the mutated bc1 complexes, overview; Saccharomyces cerevisiae [Kessl 2005]
- when the only supernumerary subunit (subunit IV) is deleted from the Rhodobaacter sphaeroides wild-type complex, the resulting three-subunit core complex has only a fraction of the electron transfer activity of the wild-type complex but has about four times the superoxide anions generating activity. When the three-subunit core complex is reconstituted with subunit IV, the electron transfer activity increases, and the O2 -.-generating activity decreases to the same level as those in the wild-type, four-subunit complex; Cereibacter sphaeroides [Yin 2010]
- E272Q (mutation in cytochrome b, elimination of the proton acceptor in cytochrome b, decreased rate of quinol oxidation); Saccharomyces cerevisiae [Covian 2009]
- E295D (site-directed mutagenesis, mutant is insensitive to stigmatellin inhibition, mutant shows slightly increased Km for ubiquinol, and lowered electron transfer rates compared to the wild-type); Cereibacter sphaeroides [Crofts 2004]
- E295G (site-directed mutagenesis, mutant is insensitive to stigmatellin inhibition, mutant shows slightly increased Km for ubiquinol, and lowered electron transfer rates compared to the wild-type); Cereibacter sphaeroides [Crofts 2004]
- E295Q (site-directed mutagenesis, mutant is insensitive to stigmatellin inhibition, mutant shows slightly increased Km for ubiquinol, and lowered electron transfer rates compared to the wild-type); Cereibacter sphaeroides [Crofts 2004]
- F278I (site-directed mutagenesis, the mutation does not affect the residues of the EF helix of cytochrome b, the mutant shows similar ubiquinol-binding as the wild-type complex); Saccharomyces cerevisiae [Kessl 2005]
- G37D (site-directed mutagenesis, the mutation is located on exon 1, the mutant is less sensitive to ilicicolin H, compared to the wild-type, and shows normal growth); Saccharomyces cerevisiae [Ding 2006]
- G37S (site-directed mutagenesis, the mutation is located on exon 1, the mutant is less sensitive to ilicicolin H, compared to the wild-type, and shows impaired growth); Saccharomyces cerevisiae [Ding 2006]
- H111N (site-directed mutagenesis, the rate of heme bL reduction in the H111N mutant complex increases in the presence of oxygen, no altered effect of superoxide dismutase on the oxygen increased rate of heme bL reduction in the H111N mutant complex compaired to the wild-type enzyme, overview); Cereibacter sphaeroides [Zhou 2012]
- H291L (the mutant shows reduced activity compared to the wild type enzyme); Rhodobacter capsulatus [Francia 2016]
- I269M (site-directed mutagenesis, the mutation affects the residues of the EF helix of cytochrome b, the mutant shows modified ubiquinol-binding compared to the wild-type complex); Saccharomyces cerevisiae [Kessl 2005]
- L198F (mutation in the yeast bc1 complex conferrs resistance to ilicicolin H); Saccharomyces cerevisiae [Rotsaert 2008a]
- L198F (site-directed mutagenesis, the mutation is located on exon 4, the mutant is less sensitive to ilicicolin H, compared to the wild-type, and shows normal growth); Saccharomyces cerevisiae [Ding 2006]
- L282V (site-directed mutagenesis, the mutation affects the residues of the EF helix of cytochrome b, the mutant shows modified ubiquinol-binding compared to the wild-type complex, the mutant is resistant to inhibition by atovaquone); Saccharomyces cerevisiae [Kessl 2005]
- Q22E (mutation in the yeast bc1 complex conferrs resistance to ilicicolin H); Saccharomyces cerevisiae [Rotsaert 2008a]
- Q22E (site-directed mutagenesis, the mutation is located on exon 1, the mutant is resistant to ilicicolin H and shows normal growth); Saccharomyces cerevisiae [Ding 2006]
- Q22T (mutation in the yeast bc1 complex conferrs resistance to ilicicolin H); Saccharomyces cerevisiae [Rotsaert 2008a]
- Q22T (site-directed mutagenesis, the mutation is located on exon 1, the mutant is resistant to ilicicolin H and shows normal growth); Saccharomyces cerevisiae [Ding 2006]
- S183A (site-directed mutagenesis, kinetic parameters compared to the wild-type enzyme); Saccharomyces cerevisiae [Forquer 2006]
- S183T (site-directed mutagenesis, kinetic parameters compared to the wild-type enzyme); Saccharomyces cerevisiae [Forquer 2006]
- S20L (site-directed mutagenesis, the mutation is located on exon 1, the mutant is resistant to ilicicolin H and shows impaired growth); Saccharomyces cerevisiae [Ding 2006]
- S20T (mutation in the yeast bc1 complex conferrs resistance to ilicicolin H); Saccharomyces cerevisiae [Rotsaert 2008a]
- S20T (site-directed mutagenesis, the mutation is located on exon 1, the mutant is resistant to ilicicolin H and shows normal growth); Saccharomyces cerevisiae [Ding 2006]
- truncation of the organism-specific, acidic N-terminus of cytochrome c1 changes the oligomerization state of the enzyme to a dimer; Paracoccus denitrificans [Kleinschroth 2011]
- Y156W (site-directed mutagenesis, mutant enzyme shows altered pH-dependence compared to the wild-type enzyme); Cereibacter sphaeroides [Crofts 2004]
- Y185F (iron-sulfur protein mutant, pre-steady-state and steady-state kinetic analysis in comparison to the wild-type enzyme); Saccharomyces cerevisiae [Covian 2004]
- Y185F (mutation in the Rieske protein, decreased redox potential of the FeS cluster, decreased rate of quinol oxidation); Saccharomyces cerevisiae [Covian 2009]
- Y185F (site-directed mutagenesis, kinetic parameters compared to the wild-type enzyme); Saccharomyces cerevisiae [Forquer 2006]
- Y185F/E272Q (mutation (185) in the Rieske protein, mutation (272) in cytochrome b, decreased rate of quinol oxidation); Saccharomyces cerevisiae [Covian 2009]
- Y279C (site-directed mutagenesis, the mutation affects the residues of the EF helix of cytochrome b, the mutant shows modified ubiquinol-binding compared to the wild-type complex, the mutant is resistant to inhibition by atovaquone); Saccharomyces cerevisiae [Kessl 2005]
- Y279S (site-directed mutagenesis, the mutation affects the residues of the EF helix of cytochrome b, the mutant shows modified ubiquinol-binding compared to the wild-type complex, the mutant is resistant to inhibition by atovaquone); Saccharomyces cerevisiae [Kessl 2005]

References:
[Hauska 1983] Hauska, G.; Hurt, E.; Gabellini, N.; Lockau, W. Comparative aspects of quinol-cytochrome c/plastocyanin oxidoreductases (1983), Biochim. Biophys. Acta, 726, 97-133.
[Wikström 1981] Wikström, M.; Krab, K.; Saraste, M. Proton-translocating cytochrome complexes (1981), Annu. Rev. Biochem., 50, 623-655.
[Hatefi 1979] Hatefi, Y.; Galante, Y.M.; Stiggall, D.L.; Ragan, C.I. Proteins, polypeptides, prosthetic groups, and enzymic properties of complexes I, II, III, IV, and V of the mitochondrial oxidative phosphorylation system (1979), Methods Enzymol., 56, 577-602.
[Katan 1976] Katan, M.B.; Pool, L.; Groot, G.S.P. The cytochrome bc1 complex of yeast mitochondria. Isolation and partial characterization of the cytochrome bc1 complex and cytochrome b (1976), Eur. J. Biochem., 65, 95-105.
[Rieske 1976] Rieske, J.S. Composition, structure, and function of complex III of the respiratory chain (1976), Biochim. Biophys. Acta, 456, 195-247.
[Marres 1977] Marres, C.A.M.; Slater, E.C. Polypeptide composition of purified QH2: cytochrome c oxidoreductase from beef-heart mitochondria (1977), Biochim. Biophys. Acta, 462, 531-548.
[Nelson 1977] Nelson, B.D.; Mendel-Hartvig, I. Immunological studies on beef-heart ubiquinol-cytochrome c reductase (complex III) (1977), Eur. J. Biochem., 80, 267-274.
[Hatefi 1978] Hatefi, Y. Preparation and properties of dihydroubiquinone: cytochrome c oxidoreductase (complex III) (1978), Methods Enzymol., 53, 35-40.
[Nelson 1978] Nelson, B.D.; Gellerfors, P. Characterization and resolution of complex III from beef heart mitochondria (1978), Methods Enzymol., 53, 80-91.
[Siedow 1978] Siedow, J.N.; Power, S.; de la Rosa, F.F.; Palmer, G. The preparation and characterization of highly purified, enzymically active complex III from bakers yeast (1978), J. Biol. Chem., 253, 2392-2399.
[von Jagow 1978] von Jagow, G.; Schaegger, H.; Engel, W.D.; Riccio, P.; Kolb, H.J.; Klingenberg, M. Complex III from beef heart: isolation by hydroxyapatite chromatography in Triton X-100 and characterization (1978), Methods Enzymol., 53, 92-98.
[Ragman 1979] Ragman, I. Reconstitution of energy conservation (1979), Methods Enzymol., 78, 715-736.
[Engel.W.D.; Schaegger 1980] Engel.W.D.; Schaegger, H.; von Jagow, G. Ubiquinol-cytochrome c reductase (EC 1.10.2.2). Isolation in triton X-100 by hydroxyapatite and gel chromatography. Structural and functional properties (1980), Biochim. Biophys. Acta, 592, 211-222.
[Wakabayashi 1980] Wakabayashi, S.; Matsubara, H.; Kim, C.H.; Kawai, K.; King, T.E. The complete amino acid sequence of bovine heart cytochrome C1 (1980), Biochem. Biophys. Res. Commun., 97, 1548-1554.
[Yu 1980] Yu, C.A.; Yu, L. Resolution and reconstitution of succinate-cytochrome c reductase. Preparations and properties of high purity succinate dehydrogenase and ubiquinol-cytochrome c reductase (1980), Biochim. Biophys. Acta, 591, 409-420.
[De Vries 1980] De Vries, S.; Berden, J.A.; Slater, E.C. Properties of a semiquinone anion located in the QH2:cytochrome c oxidoreductase segment of the mitochondrial respiratory chain (1980), FEBS Lett., 122, 143-148.
[Yu 1982a] Yu, L.; Yu, C.A Quantitative resolution of succinate cytochrome c reductase into succinate-ubiquinone and ubiquinol-cytochrome c reductases (1982), J. Biol. Chem., 257, 2016-2021.
[Anderson 1982] Anderson, S.; de Brujin, M.H.L.; Coulson, A.R.; Eperon, I.C.; Sanger, F.; Young, I.G. Complete sequence of bovine mitochondrial DNA. Conserved features of the mammalian mitochondrial genome (1982), J. Mol. Biol., 156, 683-717.
[Diggens 1982] Diggens, R.J.; Ragan, C.I. Properties of ubiquinol oxidase reconstituted from ubiquinol-cytochrome c reductase, cytochrome c and cytochrome c oxidase (1982), Biochem. J., 202, 527-534.
[Wakabayashi 1982] Wakabayashi, S.; Takeda, H.; Matsubara, H.; Kim.C.H.; King, T.E. Identity of the heme-not-containing protein in bovine heart cytochrome c1 preparation with the protein mediating c1-c complex formation--a protein with high glutamic acid content (1982), J. Biochem., 91, 2077-2085.
[Van Loon 1982] Van Loon, A.P.G.M.; de Groot, R.; van Eyk, E.; van der Horst, G.T.J.; Grivell, L.A. Isolation and characterization of nuclear genes coding for subunits of the yeast ubiquinol-cytochrome c reductase complex (1982), Gene, 20, 323-337.
[Engel 1983] Engel, W.D.; Schaegger, H.; von Jagow, G. Isolation of complex III from various mitochondria. Comparison of the structural and functional properties of the preparations from beef heart, calf liver and Neurospora crassa (1983), Hoppe-Seyler's Z. Physiol. Chem., 364, 1753-1763.
[Schaegger 1983] Schaegger, H.; von Jagow, G.; Borchart, U.; Machleidt, G. Amino-acid sequence of the smallest protein of the cytochrome c1 subcomplex from beef heart mitochondria (1983), Hoppe-Seyler's Z. Physiol. Chem., 364, 307-311.
[Van Loon 1983a] Van Loon, A.P.G.M.; Kreike, J.; de Ronde, A.; van der Horst, G.T.; Gasser, S.M.; Grivell, L.A. Biosynthesis of the ubiquinol-cytochrome c reductase complex in yeast. Characterization of precursor forms of the 44-kDa, 40-kDa and 17-kDa subunits and identification of individual messenger RNAs for these and other imported subunits of the complex (1983), Eur. J. Biochem., 135, 457-463.
[Froud 1984b] Froud, R.J.; Ragan, C.I. Cytochrome c-mediated electron transfer between ubiquinol-cytochrome c reductase and cytochrome c oxidase (1984), Biochem. J., 217, 551-560.
[Borchart 1985] Borchart, U.; Machleidt, W.; Schaegger, H.; Link, T.A.; von Jagow, G. Isolation and amino acid sequence of the 8 kDa DCCD-binding protein of beef heart ubiquinol:cytochrome c reductase (1985), FEBS Lett., 191, 125-130.
[Gwak 1985] Gwak, S.H.; Yu, L.; Yu, C.A. Studies of protein-phospholipid interaction in isolated mitochondrial ubiquinone-cytochrome c reductase (1985), Biochim. Biophys. Acta, 809, 187-198.
[Yu 1985] Yu, L.; Yang, F.D.; Yu, L.A. Interaction and identification of ubiquinone-binding proteins in ubiquinol-cytochrome c reductase by azido-ubiquinone derivatives (1985), J. Biol. Chem., 260, 963-973.
[Borchart 1986] Borchart, U.; Machleidt, W.; Schaegger, H.; Link, T.A.; von Jagow, G. Isolation and amino acid sequence of the 9.5 kDa protein of beef heart ubiquinol:cytochrome c reductase (1986), FEBS Lett., 200, 81-86.
[Moser 1986] Moser, C.C.; Giangiacomo, K.M.; Matsuura, K.; de Vries, S.; Dutton, P.L. Construction of the photosynthetic reaction center-mitochondrial ubiquinol-cytochrome-c oxidoreductase hybrid system (1986), Methods Enzymol., 126, 293-305.
[Nalecz 1986] Nalecz, M.J.; Casey, R.P.; Azzi, A. Use of N,N-dicyclohexylcarbodiimide to study membrane-bound enzymes (1986), Methods Enzymol., 125, 86-108.
[Schaegger 1986] Schaegger, H.; Link, T.A.; Engel, W.D.; von Jagow, G. Isolation of the eleven protein subunits of the bc1 complex from beef heart (1986), Methods Enzymol., 126, 224-237.
[Shimomura 1986] Shimomura, Y.; Nishikimi, M.; Ozawa, T. Purification of the iron-sulfur protein, ubiquinone-binding protein, and cytochrome c1 from a single source of mitochondrial complex III (1986), Anal. Biochem., 153, 126-131.
[Valpuesta 1986] Valpuesta, J.M.; Arrondo, J.L.R.; Barbero, M.C.; Pons, M.; Goni, F.M. Membrane-surfactant interactions. The role of surfactant in mitochondrial complex III-phospholipid-triton X-100 mixed micelles (1986), J. Biol. Chem., 261, 6578-6584.
[Weiss 1986] Weiss, H.; Hovmoeller, S.; Leonard, K. Preparation of membrane crystals of ubiquinol-cytochrome-c reductase from Neurospora mitochondria and structure analysis by electron microscopy (1986), Methods Enzymol., 126, 191-201.
[Yang 1986] Yang, X.; Trumpower, B.L. Purification of a three-subunit ubiquinol-cytochrome c oxidoreductase complex from Paracoccus denitrificans [published erratum appears in J Biol Chem 1986 Nov 25;261(33):15813] (1986), J. Biol. Chem., 261, 12282-12289.
[Degli Esposti 1987] Degli Esposti, M.; Ballester, F.; Solaini, G.; Lenaz, G. The circular-dichroic properties of the 'Rieske'iron-sulphur protein in the mitochondrial ubiquinol:cytochrome c reductase (1987), Biochem. J., 241, 285-290.
[Schaegger 1987] Schaegger, H.; Borchart, U.; Link, T.A.; von Jagow, G. Isolation and amino acid sequence of the Rieske iron sulfur protein of beef heart ubiquinol:cytochrome c reductase (1987), FEBS Lett., 219, 161-168.
[Weiss 1987] Weiss, H.; Linke, P.; Haiker, H.; Leonard, K. Structure and function of the mitochondrial ubiquinol: cytochrome c reductase and NADH: ubiquinone reductase (1987), Biochem. Soc. Trans., 15, 100-103.
[Gonzales-Halphen 1988] Gonzales-Halphen, D.; Lindorfer, A.; Capaldi, M.A. Subunit arrangement in beef heart complex III (1988), Biochemistry, 27, 7021-7031.
[Degli Esposti 1989] Degli Esposti, M.; Palmer, G.; Lenaz, G. Circular dichroic spectroscopy of membrane haemoproteins. The molecular determinants of the dichroic properties of the b cytochromes in various ubiquinol:cytochrome c reductases (1989), Eur. J. Biochem., 182, 27-36.
[Andrews 1990] Andrews, K.M.; Crofts, A.R.; Gennis, R.B. Large-scale purification and characterization of a highly active four-subunit cytochrome bc1 complex from Rhodobacter sphaeroides (1990), Biochemistry, 29, 2645-2651.
[Morgan-Hughes 1990] Morgan-Hughes, J.A.; Schapira, A.H.V.; Cooper, J.M.; Holt, I.J.; Harding, A.E.; Clark, J.B. The molecular pathology of respiratory-chain dysfunction in human mitochondrial myopathies (1990), Biochim. Biophys. Acta, 1018, 217-222.
[Usui 1990] Usui, S.; Yu, L.; Yu, C.A. The small molecular mass ubiquinone-binding protein (QPc-9.5 kDa) in mitochondrial ubiquinol-cytochrome c reductase: isolation, ubiquinone-binding domain, and immunoinhibition (1990), Biochemistry, 29, 4618-4626.
[Cavazzoni 1993] Cavazzoni, M.; Svobodova, J.; De Santis, A.; Fato, R.; Lenaz, G. Steady-state kinetics of ubiquinol-cytochrome c reductase in Saccharomyces cerevisiae mitochondria: effects of fluidity changes obtained by different growth temperatures (1993), Arch. Biochem. Biophys., 303, 246-254.
[Schaegger 1995] Schaegger, H.; Brandt, U.; Gencic, S.; von Jagow, G. Ubiquinol-cytochrome-c reductase from human and bovine mitochondria (1995), Methods Enzymol., 260, 82-96.
[Schulte 1995] Schulte, U.; Weiss, H. Ubiquinol-cytochrome-c oxidoreductase of Neurospora crassa (1995), Methods Enzymol., 260, 63-70.
[Bouzidi 1996] Bouzidi, M.F.; Carrier, H.; Godinot, C. Antimycin resistance and ubiquinol cytochrome c reductase instability associated with a human cytochrome b mutation (1996), Biochim. Biophys. Acta, 1317, 199-209.
[Brandt 1997] Brandt, U.; Okun, J.G. Role of deprotonation events in ubihydroquinone:cytochrome c oxidoreductase from bovine heart and yeast mitochondria (1997), Biochemistry, 36, 11234-11240.
[Matsuno-Yagi 1997] Matsuno-Yagi, A.; Hatefi, Y. Ubiquinol:cytochrome c oxidoreductase. The redox reactions of the bis-heme cytochrome b in unenergized and energized submitochondrial particles (1997), J. Biol. Chem., 272, 16928-16933.
[Orii 1997] Orii, Y.; Miki, T. Oxidation process of bovine heart ubiquinol-cytochrome c reductase as studied by stopped-flow rapid-scan spectrophotometry and simulations based on the mechanistic Q cycle model (1997), J. Biol. Chem., 272, 17594-17604.
[Murakami 1998] Murakami, S.; Shinzawa-Itoh, K.; Yoshikawa, S. Crystals of bovine heart ubiquinol-cytochrome c reductase diffracting X-rays up to 2.8 A resolution at 276 K (1998), Acta Crystallogr. Sect. D, 54, 146-147.
[Saribas 1998] Saribas, A.S.; Valkova-Valchanova, M.; Tokito, M.K.; Zhang, Z.; Berry, E.A.; Daldal, F. Interactions between the Cytochrome b, Cytochrome c1, and Fe-S protein subunits at the ubihydroquinone oxidation site of the bc1 complex of Rhodobacter capsulatus (1998), Biochemistry, 37, 8105-8114.
[Brass 2001] Brass, E.P.; Hiatt, W.R.; Gardner, A.W.; Hoppel, C.L. Decreased NADH dehydrogenase and ubiquinol-cytochrome c oxidoreductase in peripheral arterial disease (2001), Am. J. Physiol., 280, H603-H609.
[Matsuno-Yagi 2001] Matsuno-Yagi, A.; Hatefi, Y. Ubiquinol:cytochrome c oxidoreductase (complex III). Effect of inhibitors on cytochrome b reduction in submitochondrial particles and the role of ubiquinone in complex III (2001), J. Biol. Chem., 276, 19006-19011.
[Pember 2005] Pember, S.O.; Fleck, L.C.; Moberg, W.K.; Walker, M.P. Mechanistic differences in inhibition of ubiquinol cytochrome c reductase by the proximal Qo-site inhibitors famoxadone and methoxyacrylate stilbene (2005), Arch. Biochem. Biophys., 435, 280-290.
[Gao 2003] Gao, X.; Wen, X.; Esser, L.; Quinn, B.; Yu, L.; Yu, C.A.; Xia, D. Structural basis for the quinone reduction in the bc1 complex: a comparative analysis of crystal structures of mitochondrial cytochrome bc1 with bound substrate and inhibitors at the Qi site (2003), Biochemistry, 42, 9067-9080.
[Hunte 2002] Hunte, C.; Solmaz, S.; Lange, C. Electron transfer between yeast cytochrome bc1 complex and cytochrome c: a structural analysis (2002), Biochim. Biophys. Acta, 1555, 21-28.
[Zhang 2002] Zhang, L.; Li, Z.; Quinn, B.; Yu, L.; Yu, C.A. Nonoxidizable ubiquinol derivatives that are suitable for the study of the ubiquinol oxidation site in the cytochrome bc1 complex (2002), Biochim. Biophys. Acta, 1556, 226-232.
[Crofts 2004] Crofts, A.R. Proton-coupled electron transfer at the Qo-site of the bc1 complex controls the rate of ubihydroquinone oxidation (2004), Biochim. Biophys. Acta, 1655, 77-92.
[Spitkovsky 2004] Spitkovsky, D.; Sasse, P.; Kolossov, E.; Bottinger, C.; Fleischmann, B.K.; Hescheler, J.; Wiesner, R.J. Activity of complex III of the mitochondrial electron transport chain is essential for early heart muscle cell differentiation (2004), FASEB J., 18, 1300-1302.
[Covian 2004] Covian, R.; Gutierrez-Cirlos, E.B.; Trumpower, B.L. Anti-cooperative oxidation of ubiquinol by the yeast cytochrome bc1 complex (2004), J. Biol. Chem., 279, 15040-15049.
[Gutierrez-Cirlos 2004] Gutierrez-Cirlos, E.B.; Merbitz-Zahradnik, T.; Trumpower, B.L. Inhibition of the yeast cytochrome bc1 complex by ilicicolin H, a novel inhibitor that acts at the Qn site of the bc1 complex (2004), J. Biol. Chem., 279, 8708-8714.
[Sun 2003] Sun, G.; Kinter, M.T.; Anderson, V.E. Mass spectrometric characterization of mitochondrial electron transport complexes: subunits of the rat heart ubiquinol-cytochrome c reductase (2003), J. Mass Spectrom., 38, 531-539.
[Schilling 2006] Schilling, B.; Murray, J.; Yoo, C.B.; Row, R.H.; Cusack, M.P.; Capaldi, R.A.; Gibson, B.W. Proteomic analysis of succinate dehydrogenase and ubiquinol-cytochrome c reductase (complex II and III) isolated by immunoprecipitation from bovine and mouse heart mitochondria (2006), Biochim. Biophys. Acta, 1762, 213-222.
[Cape 2005a] Cape, J.L.; Bowman, M.K.; Kramer, D.M. Reaction intermediates of quinol oxidation in a photoactivatable system that mimics electron transfer in the cytochrome bc1 complex (2005), J. Am. Chem. Soc., 127, 4208-4215.
[Kessl 2005] Kessl, J.J.; Ha, K.H.; Merritt, A.K.; Lange, B.B.; Hill, P.; Meunier, B.; Meshnick, S.R.; Trumpower, B.L. Cytochrome b mutations that modify the ubiquinol-binding pocket of the cytochrome bc1 complex and confer anti-malarial drug resistance in Saccharomyces cerevisiae (2005), J. Biol. Chem., 280, 17142-17148.
[Cape 2005b] Cape, J.L.; Strahan, J.R.; Lenaeus, M.J.; Yuknis, B.A.; Le, T.T.; Shepherd, J.N.; Bowman, M.K.; Kramer, D.M. The respiratory substrate rhodoquinol induces Q-cycle bypass reactions in the yeast cytochrome bc1 complex: mechanistic and physiological implications (2005), J. Biol. Chem., 280, 34654-34660.
[Ding 2006] Ding, M.G.; di Rago, J.P.; Trumpower, B.L. Investigating the Qn site of the cytochrome bc1 complex in Saccharomyces cerevisiae with mutants resistant to ilicicolin H, a novel Qn site inhibitor (2006), J. Biol. Chem., 281, 36036-36043.
[Forquer 2006] Forquer, I.; Covian, R.; Bowman, M.K.; Trumpower, B.L.; Kramer, D.M. Similar transition states mediate the Q-cycle and superoxide production by the cytochrome bc1 complex (2006), J. Biol. Chem., 281, 38459-38465.
[Rotsaert 2008a] Rotsaert, F.A.; Ding, M.G.; Trumpower, B.L. Differential efficacy of inhibition of mitochondrial and bacterial cytochrome bc1 complexes by center N inhibitors antimycin, ilicicolin H and funiculosin (2008), Biochim. Biophys. Acta, 1777, 211-219.
[Huynh 2007] Huynh, H.; Servant, N.; Chalifour, L.E. Ubiquinol-cytochrome-c reductase 7.2 kDa protein of mitochondrial complex III is steroid-responsive and increases in cardiac hypertrophy and hypertension (2007), Can. J. Physiol. Pharmacol., 85, 986-996.
[Gille 2007] Gille, L.; Stamberg, W.; Jaeger, W.; Reznicek, G.; Netscher, T.; Rosenau, T. A new ubiquinone metabolite and its activity at the mitochondrial bc1 complex (2007), Chem. Res. Toxicol., 20, 591-599.
[Xu 2008] Xu, F.; Ackerley, C.; Maj, M.C.; Addis, J.B.; Levandovskiy, V.; Lee, J.; Mackay, N.; Cameron, J.M.; Robinson, B.H. Disruption of a mitochondrial RNA-binding protein gene results in decreased cytochrome b expression and a marked reduction in ubiquinol-cytochrome c reductase activity in mouse heart mitochondria (2008), Biochem. J., 416, 15-26.
[Dadak 2008] Dadak, V.; Holik, M. Electrostatic attraction between cytochrome bc1 and cytochrome c affects kinetics of cytochrome c reduction (2008), Biochemistry (Moscow), 73, 870-880.
[Audi 2008] Audi, S.H.; Merker, M.P.; Krenz, G.S.; Ahuja, T.; Roerig, D.L.; Bongard, R.D. Coenzyme Q1 redox metabolism during passage through the rat pulmonary circulation and the effect of hyperoxia (2008), J. Appl. Physiol., 105, 1114-1126.
[Covian 2009] Covian, R.; Trumpower, B.L. The rate-limiting step in the cytochrome bc1 complex (Ubiquinol-Cytochrome c Oxidoreductase) is not changed by inhibition of cytochrome b-dependent deprotonation: implications for the mechanism of ubiquinol oxidation at center P of the bc1 complex (2009), J. Biol. Chem., 284, 14359-14367.
[Braun 2009] Braun, H.P.; Sunderhaus, S.; Boekema, E.J.; Kouril, R. Chapter 10 purification of the cytochrome C reductase/cytochrome C oxidase super complex of yeast mitochondria (2009), Methods Enzymol., 456, 183-190.
[Kleinschroth 2011] Kleinschroth, T.; Castellani, M.; Trinh, C.H.; Morgner, N.; Brutschy, B.; Ludwig, B.; Hunte, C. X-ray structure of the dimeric cytochrome bc1 complex from the soil bacterium Paracoccus denitrificans at 2.7-A resolution (2011), Biochim. Biophys. Acta, 1807, 1606-1615.
[Zhou 2012] Zhou, F.; Yin, Y.; Su, T.; Yu, L.; Yu, C.A. Oxygen dependent electron transfer in the cytochrome bc complex (2012), Biochim. Biophys. Acta, 1817, 2103-2109.
[Xia 2013] Xia, D.; Esser, L.; Tang, W.K.; Zhou, F.; Zhou, Y.; Yu, L.; Yu, C.A. Structural analysis of cytochrome bc1 complexes: implications to the mechanism of function (2013), Biochim. Biophys. Acta, 1827, 1278-1294.
[Yin 2010] Yin, Y.; Yang, S.; Yu, L.; Yu, C.A. Reaction mechanism of superoxide generation during ubiquinol oxidation by the cytochrome bc1 complex (2010), J. Biol. Chem., 285, 17038-17045.
[Atteia 2003] Atteia, A.; van Lis, R.; Mendoza-Hernández, G.; Henze, K.; Martin, W.; Riveros-Rosas, H.; González-Halphen, D. Bifunctional aldehyde/alcohol dehydrogenase (ADHE) in chlorophyte algal mitochondria (2003), Plant Mol. Biol., 53(1-2), 175-188.
[Liu 2016] Liu, W.S.; Liu, Y.D.; Fu, Q.; Zhang, W.J.; Xu, L.; Chang, Y.; Xu, J.J. Prognostic significance of ubiquinol-cytochrome c reductase hinge protein expression in patients with clear cell renal cell carcinoma (2016), Am. J. Cancer Res., 6, 797-805 .
[Francia 2016] Francia, F.; Malferrari, M.; Lanciano, P.; Steimle, S.; Daldal, F.; Venturoli, G. The cytochrome b Zn binding amino acid residue histidine 291 is essential for ubihydroquinone oxidation at the Qo site of bacterial cytochrome bc1 (2016), Biochim. Biophys. Acta, 1857, 1796-1806 .
[Yi 2017] Yi, T.; Wu, X.; Long, Z.; Duan, G.; Wu, Z.; Li, H.; Chen, H.; Zhou, X. Overexpression of ubiquinol-cytochrome c reductase core protein 1 may protect H9c2 cardiac cells by binding with zinc (2017), BioMed Res. Int., 2017, 1314297 .
[Chang 2015] Chang, J.; Jung, H.J.; Park, H.J.; Cho, S.W.; Lee, S.K.; Kwon, H.J. Cell-permeable mitochondrial ubiquinol-cytochrome c reductase binding protein induces angiogenesis in vitro and in vivo (2015), Cancer Lett., 366, 52-60 .
[Ohsumi 2014] Ohsumi, K.; Watanabe, M.; Fujie, A. AS2077715 is a selective inhibitor of fungal mitochondrial cytochrome bc1 complex (2014), J. Antibiot., 67, 713-716 .
[Jung 2014] Jung, H.J.; Cho, M.; Kim, Y.; Han, G.; Kwon, H.J. Development of a novel class of mitochondrial ubiquinol-cytochrome c reductase binding protein (UQCRB) modulators as promising antiangiogenic leads (2014), J. Med. Chem., 57, 7990-7998 .
[Gao 2016] Gao, F.; Liu, Q.; Li, G.; Dong, F.; Qiu, M.; Lv, X.; Zhang, S.; Guo, Z. Identification of ubiquinol cytochrome c reductase hinge (UQCRH) as a potential diagnostic biomarker for lung adenocarcinoma (2016), Open Biology, 6, 150256 .
[Long 2017] Long, Z.; Duan, G.; Li, H.; Yi, T.; Wu, X.; Chen, F.; Wu, Z.; Gao, Y. Ubiquinol-cytochrome c reductase core protein 1 may be involved in delayed cardioprotection from preconditioning induced by diazoxide (2017), PLoS ONE, 12, e0181903 .
[Refojo 2017] Refojo, P.N.; Calisto, F.; Ribeiro, M.A.; Teixeira, M.; Pereira, M.M. The monoheme cytochrome c subunit of Alternative Complex III is a direct electron donor to caa3 oxygen reductase in Rhodothermus marinus (2017), Biol. Chem., 398, 1037-1044 .
[Bazil 2017] Bazil, J.N. Analysis of a functional dimer model of ubiquinol cytochrome c oxidoreductase (2017), Biophys. J., 113, 1599-1612 .